# calcium(2+)
Type: small molecule
Organism: Homo sapiens
Identifier: CHEBI:29108

Targets:
1. calcium(2+) (small molecule) up-regulates Excitatory_synaptic_transmission (phenotype) (indirect). PMID 29953871
2. calcium(2+) (small molecule) up-regulates Synaptic_plasticity (phenotype) (indirect). PMID 29953871
3. calcium(2+) (small molecule) up-regulates Synaptic_vesicle_exocytosis (phenotype) (indirect). PMID 29953871, PMID 11988172
4. calcium(2+) (small molecule) up-regulates CALM1 by chemical activation. PMID 10884684, PMID 10448861
5. calcium(2+) (small molecule) up-regulates CALM2 by chemical activation. PMID 10448861, PMID 10884684
6. calcium(2+) (small molecule) up-regulates CALM3 by chemical activation. PMID 10448861, PMID 10884684
7. calcium(2+) (small molecule) up-regulates the activity of CAMK2A by chemical activation. PMID 15621017
8. calcium(2+) (small molecule) up-regulates the activity of CAMK2D by chemical activation. PMID 19725819
9. calcium(2+) (small molecule) up-regulates CAMK2G by chemical activation. PMID 22944199
10. calcium(2+) (small molecule) up-regulates the activity of CAPN1 by chemical activation. PMID 25969760
11. calcium(2+) (small molecule) up-regulates the activity of CDH1 by chemical activation. PMID 22535893
12. calcium(2+) (small molecule) up-regulates the activity of CDH10 by chemical activation. PMID 22535893
13. calcium(2+) (small molecule) up-regulates the activity of CDH11 by chemical activation. PMID 22535893
14. calcium(2+) (small molecule) up-regulates the activity of CDH12 by chemical activation. PMID 22535893
15. calcium(2+) (small molecule) up-regulates the activity of CDH13 by chemical activation. PMID 22535893
16. calcium(2+) (small molecule) up-regulates the activity of CDH15 by chemical activation. PMID 22535893
17. calcium(2+) (small molecule) up-regulates the activity of CDH16 by chemical activation. PMID 22535893
18. calcium(2+) (small molecule) up-regulates the activity of CDH17 by chemical activation. PMID 22535893
19. calcium(2+) (small molecule) up-regulates the activity of CDH18 by chemical activation. PMID 22535893
20. calcium(2+) (small molecule) up-regulates the activity of CDH19 by chemical activation. PMID 22535893
21. calcium(2+) (small molecule) up-regulates the activity of CDH2 by chemical activation. PMID 22535893
22. calcium(2+) (small molecule) up-regulates the activity of CDH20 by chemical activation. PMID 22535893
23. calcium(2+) (small molecule) up-regulates the activity of CDH22 by chemical activation. PMID 22535893
24. calcium(2+) (small molecule) up-regulates the activity of CDH23 by chemical activation. PMID 22535893
25. calcium(2+) (small molecule) up-regulates the activity of CDH24 by chemical activation. PMID 22535893
26. calcium(2+) (small molecule) up-regulates the activity of CDH3 by chemical activation. PMID 22535893
27. calcium(2+) (small molecule) up-regulates the activity of CDH4 by chemical activation. PMID 22535893
28. calcium(2+) (small molecule) up-regulates the activity of CDH5 by chemical activation. PMID 22535893
29. calcium(2+) (small molecule) up-regulates the activity of CDH6 by chemical activation. PMID 22535893
30. calcium(2+) (small molecule) up-regulates the activity of CDH7 by chemical activation. PMID 22535893
31. calcium(2+) (small molecule) up-regulates the activity of CDH8 by chemical activation. PMID 22535893
32. calcium(2+) (small molecule) up-regulates the activity of CDH9 by chemical activation. PMID 22535893
33. calcium(2+) (small molecule) up-regulates the activity of CIB2 by chemical activation. PMID 35408910
34. calcium(2+) (small molecule) up-regulates the activity of Cadherins (protein family) by chemical activation. PMID 22535893
35. calcium(2+) (small molecule) up-regulates the activity of Calcineurin (complex) by chemical activation. PMID 21880741
36. calcium(2+) (small molecule) up-regulates Calcineurin (complex) by chemical activation. PMID 22944199
37. calcium(2+) (small molecule) up-regulates the activity of Calprotectin complex (complex) by chemical activation. PMID 16690079
38. calcium(2+) (small molecule) up-regulates the activity of GSN by chemical activation. PMID 27871158
39. calcium(2+) (small molecule) up-regulates the activity of KCNMA1 by chemical activation. PMID 31152168
40. calcium(2+) (small molecule) up-regulates PPP3CA by chemical activation. PMID 21880741, PMID 22944199
41. calcium(2+) (small molecule) up-regulates PRKCA by chemical activation. PMID 22944199, PMID 9651347
42. calcium(2+) (small molecule) up-regulates PRKCZ by chemical activation. PMID 10777564
43. calcium(2+) (small molecule) up-regulates the activity of S100A8 by chemical activation. PMID 16690079
44. calcium(2+) (small molecule) up-regulates the activity of S100A9 by chemical activation. PMID 16690079
45. calcium(2+) (small molecule) up-regulates the activity of SLC25A12 by chemical activation. PMID 12084073
46. calcium(2+) (small molecule) up-regulates the activity of SLC25A13 by chemical activation. PMID 12084073
47. calcium(2+) (small molecule) up-regulates the activity of SYT1 by chemical activation. PMID 16679567
48. calcium(2+) (small molecule) down-regulates the activity of FLNA by chemical inhibition. PMID 27871158
49. calcium(2+) (small molecule) up-regulates the quantity of INS by relocalization. PMID 24843404
50. calcium(2+) (small molecule) up-regulates PLA2G4A by relocalization. PMID 9430701, PMID 8027085